MNXR197371: 2-hydroxy-6-oxo-(2'-aminophenyl)-hexa-2,4-dienoate benzoylhydrolase

Reaction: (2E)-2-hydroxypenta-2,4-dienoate (MNXM1107795) + anthranilate (MNXM188) + 2 H(+) (MNXM1) = 2-Hydroxy-6-oxo-(2'-aminophenyl)-hexa-2,4-dienoate (MNXM1369205) + H2O (WATER)
Mass and charge balanced.
Compounds:
- (2E)-2-hydroxypenta-2,4-dienoate (MNXM1107795; chebi:60886), C5H5O3, charge -1, SMILES C=C/C=C(/O)C(=O)[O-]
- anthranilate (MNXM188; chebi:16567), C7H6NO2, charge -1, SMILES NC1=C(C(=O)[O-])C=CC=C1
- H(+) (MNXM1; mnx:PROTON), H, charge 1, SMILES [H+]
- 2-Hydroxy-6-oxo-(2'-aminophenyl)-hexa-2,4-dienoate (MNXM1369205; keggC:C08062), C12H11NO4, charge 0, SMILES NC1=C(C(=O)/C=C\C=C(\O)C(=O)O)C=CC=C1
- H2O (WATER; mnx:WATER), H2O, charge 0, SMILES [H]O[H]
EC numbers: 3.7.1.13 (2-hydroxy-6-oxo-6-(2-aminophenyl)hexa-2,4-dienoate hydrolase)

The same reaction in each source database:
- KEGG R05365 (2-hydroxy-6-oxo-(2'-aminophenyl)-hexa-2,4-dienoate benzoylhydrolase): 2-Hydroxy-6-oxo-(2'-aminophenyl)-hexa-2,4-dienoate + H2O <=> 2-Hydroxy-2,4-pentadienoate + Anthranilate
- MetaCyc RXN-11543: (2E,4E)-6-(2-aminophenyl)-2-hydroxy-6-oxohexa-2,4-dienoate + H2O => H+ + anthranilate + (2E)-2-hydroxypenta-2,4-dienoate
